Ortholog: cetoniacytone B acyltransferase
KEGG ortholog K20443
Symbol: cetD
EC: 2.3.1.-

## Reactions catalysed
  Cetoniacytone B <=> Cetoniacytone A (R11255)

## Pathways
  Acarbose and validamycin biosynthesis (map00525)
  Biosynthesis of secondary metabolites (map01110)

## Cross-references
  COG: COG2162

## References
  Wu X et al. Biosynthetic gene cluster of cetoniacytone A, an unusual aminocyclitol from the endosymbiotic Bacterium Actinomyces sp. Lu 9419. Chembiochem 10:304-14 (2009) doi:10.1002/cbic.200800527
